Relations of Homo sapiens SEPTIN8 in Comparative Toxicogenomics Database, through Pathway Commons
Pathway Commons computed the links between genes from records about chemicals. Many just mean that two genes share a chemical or a treatment in the cited papers.

SEPTIN8 has its expression controlled by FGF2 [PMID 37664457]; NOG [PMID 27188386].
SEPTIN8 is affected by Aflatoxin B2 alpha [PMID 30157460]; Arsenic [PMID 25304211]; Copper [PMID 20971185]; Lactic Acid [PMID 30851411]; Vitamin E [PMID 19244175]; acrolein [PMID 32699268, 32845096]; acrylamide [PMID 32763439]; aflatoxin B1 [PMID 30157460]; all-trans-retinoic acid [PMID 33167477]; alpha phellandrene [PMID 25075043]; alpha-pinene [PMID 32699268]; benzo[a]pyrene [PMID 27901495]; benzo[e]pyrene [PMID 30157460]; bisphenol A [PMID 37567409]; butanal [PMID 26079696]; calcitriol [PMID 16002434]; cisplatin [PMID 27392435]; cobalt dichloride [PMID 19320972]; coumestrol [PMID 19167446]; cyclosporin A [PMID 17942131, 25562108]; dorsomorphin [PMID 27188386]; ethyl methanesulfonate [PMID 23649840]; ivermectin [PMID 32959892]; methapyrilene [PMID 30157460]; methyl methanesulfonate [PMID 23649840].
SEPTIN8 is affected by methylmercury chloride [PMID 28001369]; nickel atom [PMID 25583101]; ozone [PMID 32699268, 32845096]; rifampicin [PMID 24552687]; sodium arsenite [PMID 34032870]; valproic acid [PMID 17292431, 23179753, 24383497, 25979313, 26272509, 27188386]; volatile organic compound [PMID 32699268]; vorinostat [PMID 27188386]; zinc sulfate [PMID 19013360].